Reaction: H2O + UTP <-> Phosphate + UDP (SABIO-RK)

Bacteriophage phi-13: nucleoside-triphosphatase (EC 3.6.1.15).
  UTP + H2O => UDP + Phosphate; rate law Michaelis-Menten; recombinant; pH 8, 25 °C; kcat/Km(UTP) 1.38e+04 ± 2100 M^-1 s^-1, kcat 1.38 ± 0.06 s^-1, Km(UTP) 0.0001 ± 3e-05 M, concentration(UTP) 0 to 0.004 M, concentration(unknown compound) 1e-07 M
Bacteriophage phi-6: nucleoside-triphosphatase (EC 3.6.1.15), P4 (P11125). Source: RNA packaging device of double-stranded RNA bacteriophages, possibly as simple as hexamer of P4 protein (PMID 12966097).
  H2O + UTP => UDP + Phosphate; rate law Michaelis-Menten; recombinant; pH 8, 25 °C; Km(UTP) 0.00018 ± 2e-05 M, kcat/Km(UTP) 2800 ± 300 M^-1 s^-1, kcat 0.46 ± 0.02 s^-1, concentration(UTP) 0 to 0.004 M, concentration(unknown compound) 1e-07 M
Bacteriophage phi-8: nucleoside-triphosphatase (EC 3.6.1.15). Source: RNA packaging device of double-stranded RNA bacteriophages, possibly as simple as hexamer of P4 protein (PMID 12966097).
  UTP + H2O => UDP + Phosphate; rate law Michaelis-Menten; recombinant; pH 8, 25 °C; kcat 0 ± 0.05 s^-1, concentration(unknown compound) 1e-07 M, concentration(UTP) 0 to 0.004 M
Bamboo mosaic virus: RNA helicase (EC 3.6.4.13), O37174. Source: Mutational analysis of a helicase motif-based RNA 5'-triphosphatase/NTPase from bamboo mosaic virus (PMID 17585982).
  UTP + H2O => UDP + Phosphate; cofactor Mg2+; rate law Michaelis-Menten; recombinant; pH 7.5, 20 °C; concentration(Mg2+) 0.005 M, Km(UTP) 0.00022 M, kcat/Km(UTP) 1.1e-07 M s^-1, concentration(unknown compound) 1e-08 M, kcat 24 s^-1, concentration(UTP) 0.0001 to 0.003 M
Homo sapiens: acid phosphatase (EC 3.1.3.2), ACP5 (P13686). Source: Purification and characterization of a tartrate-resistant acid phosphatase from human osteoclastomas (PMID 2775236).
  H2O + UTP => Phosphate + UDP; tissue osteoclastoma cell; rate law Michaelis-Menten; pH 5.7, 25 °C; concentration(unknown compound) 0.00025 to 0.004 M, Km(UTP) 0.000714 M, concentration(UTP) 0.00025 to 0.004 M, kcat 119 s^-1, kcat/Km(UTP) 167 M^-1 s^-1
Homo sapiens: nucleoside-triphosphatase (EC 3.6.1.15), NTPCR (Q9BSD7). Source: NMR structure and functional characterization of a human cancer-related nucleoside triphosphatase (PMID 17291528).
  H2O + UTP => UDP + Phosphate; rate law Michaelis-Menten; recombinant; pH 7, 25 °C; Km(UTP) 5e-06 ± 1e-06 M, concentration(unknown compound) 5e-06 M, kcat 0.007 ± 0.0003 s^-1, kcat/Km(UTP) 1300 ± 300 M^-1 s^-1, concentration(UTP) 8e-06 to 0.00015 M
Homo sapiens: apyrase (EC 3.6.1.5), ENTPD3 (O75355). Source: Comparative hydrolysis of P2 receptor agonists by NTPDases 1, 2, 3 and 8 (PMID 18404504).
  UTP + H2O => UDP + Phosphate; cofactor Ca2+; rate law Michaelis-Menten; recombinant; pH 7.4, 37 °C; Vmax 9.5e-06 ± 5e-07 mol s^-1 g^-1, Km(UTP) 5.8e-05 ± 6e-06 M, concentration(Ca2+) 0.005 M, concentration(UTP) 2e-05 to 0.0015 M
Homo sapiens: apyrase (EC 3.6.1.5), ENTPD1 (P49961). Source: Comparative hydrolysis of P2 receptor agonists by NTPDases 1, 2, 3 and 8 (PMID 18404504).
  UTP + H2O => Phosphate + UDP; cofactor Ca2+; rate law Michaelis-Menten; recombinant; pH 7.4, 37 °C; Vmax 1.75e-05 ± 5e-07 mol s^-1 g^-1, concentration(UTP) 2e-05 to 0.0015 M, Km(UTP) 4.7e-05 ± 4e-06 M, concentration(Ca2+) 0.005 M
Homo sapiens: apyrase (EC 3.6.1.5), ENTPD2 (Q9Y5L3). Source: Comparative hydrolysis of P2 receptor agonists by NTPDases 1, 2, 3 and 8 (PMID 18404504).
  UTP + H2O => Phosphate + UDP; cofactor Ca2+; rate law Michaelis-Menten; recombinant; pH 7.4, 37 °C; concentration(Ca2+) 0.005 M, concentration(UTP) 2e-05 to 0.0015 M, Vmax 6.5e-05 ± 3.333e-06 mol s^-1 g^-1, Km(UTP) 0.000393 ± 3e-05 M
Mus musculus: apyrase (EC 3.6.1.5), Entpd2 (O55026). Source: Comparative hydrolysis of P2 receptor agonists by NTPDases 1, 2, 3 and 8 (PMID 18404504).
  H2O + UTP => UDP + Phosphate; cofactor Ca2+; rate law Michaelis-Menten; recombinant; pH 7.4, 37 °C; concentration(UTP) 2e-05 to 0.0015 M, Vmax 6.5e-05 ± 1.667e-06 mol s^-1 g^-1, Km(UTP) 4.9e-05 ± 2e-06 M, concentration(Ca2+) 0.005 M
Mus musculus: apyrase (EC 3.6.1.5), Entpd1 (P55772). Source: Comparative hydrolysis of P2 receptor agonists by NTPDases 1, 2, 3 and 8 (PMID 18404504).
  H2O + UTP => Phosphate + UDP; cofactor Ca2+; rate law Michaelis-Menten; recombinant; pH 7.4, 37 °C; Km(UTP) 4.9e-05 ± 2e-06 M, Vmax 6.667e-05 ± 1.833e-06 mol s^-1 g^-1, concentration(Ca2+) 0.005 M, concentration(UTP) 2e-05 to 0.0015 M
Mus musculus: apyrase (EC 3.6.1.5), Entpd3 (Q8BFW6). Source: Cloning and characterization of mouse nucleoside triphosphate diphosphohydrolase-3 (PMID 15130768).
  H2O + UTP => Phosphate + UDP; tissue spleen; rate law Michaelis-Menten; recombinant; pH 7.4, 37 °C; Km(UTP) 1e-05 ± 1e-06 M, concentration(unknown compound) 0.064 mg/ml, concentration(UTP) 5e-06 to 0.0002 M, Vmax 5e-06 ± 1.667e-07 katal g^-1
Mus musculus: apyrase (EC 3.6.1.5), Entpd8 (Q8K0L2). Source: Cloning and characterization of mouse nucleoside triphosphate diphosphohydrolase-8 (PMID 15122917).
  UTP + H2O => UDP + Phosphate; cofactor Ca2+; rate law Michaelis-Menten; recombinant; pH 6.4, 37 °C; concentration(Ca2+) 0.005 M, Km(UTP) 4.7e-05 ± 1e-06 M, concentration(UTP) 5e-06 to 0.0002 M, Vmax 1.883e-05 ± 3.333e-07 mol s^-1 g^-1
Musa acuminata: acid phosphatase (EC 3.1.3.2). Source: Purification and characterization of banana fruit acid phosphatase (PMID 11800388).
  UTP + H2O => UDP + Phosphate; tissue fruit; rate law Michaelis-Menten; pH 5.8, 45 °C; specific enz. activity 8.333e-08 to 3.333e-07 katal l^-1, Vmax/Km(UTP) 3.233 katal M^-1 g^-1, Km(UTP) 0.00173 M, Vmax 0.005583 katal g^-1
Rattus norvegicus: apyrase (EC 3.6.1.5), Entpd8 (Q5DRK1). Source: Comparative hydrolysis of P2 receptor agonists by NTPDases 1, 2, 3 and 8 (PMID 18404504).
  H2O + UTP => Phosphate + UDP; cofactor Ca2+; rate law Michaelis-Menten; recombinant; pH 7.4, 37 °C; Km(UTP) 0.000124 ± 1e-05 M, Vmax 1.95e-05 ± 1e-06 mol s^-1 g^-1, concentration(Ca2+) 0.005 M, concentration(UTP) 2e-05 to 0.0015 M
SARS coronavirus: nucleoside-triphosphatase (EC 3.6.1.15). Source: The severe acute respiratory syndrome (SARS) coronavirus NTPase/helicase belongs to a distinct class of 5` to 3` viral helicases (PMID 12917423).
  UTP + H2O => UDP + Phosphate; rate law Michaelis-Menten; recombinant; pH 6.6, 25 °C; kcat/Km(UTP) 1.91e+04 M^-1 s^-1, kcat 10.5 s^-1, concentration(UTP) 0 to 0.003 M, Km(UTP) 0.00055 M, concentration(unknown compound) 8e-09 M